Organism: Homo sapiens
Source: DisGeNet, disease

Members (7):
1. ASPSCR1, CLTC, NONO, PRCC, SFPQ, TFE3, TFEB

Category: MiT family translocation renal cell carcinoma